MNXR200933: reaction in the MetaNetX namespace

Reaction: adenosine 3',5'-bisphosphate (MNXM1103458) + S-(4,8-dimethylnonanoyl)-4'-phosphopantetheine (MNXM1129260) + 2 H(+) (MNXM1) = 4,8-dimethylnonanoyl-CoA (MNXM1104447) + H2O (WATER)
Mass and charge balanced.
Compounds:
- adenosine 3',5'-bisphosphate (MNXM1103458; chebi:58343), C10H11N5O10P2, charge -4, SMILES NC1=NC=NC2=C1N=CN2[C@@H]1O[C@H](COP(=O)([O-])[O-])[C@@H](OP(=O)([O-])[O-])[C@H]1O
- S-(4,8-dimethylnonanoyl)-4'-phosphopantetheine (MNXM1129260; chebi:172385), C22H41N2O8PS, charge -2, SMILES CC(C)CCCC(C)CCC(=O)SCCNC(=O)CCNC(=O)[C@H](O)C(C)(C)COP(=O)([O-])[O-]
- H(+) (MNXM1; mnx:PROTON), H, charge 1, SMILES [H+]
- 4,8-dimethylnonanoyl-CoA (MNXM1104447; chebi:77061), C32H52N7O17P3S, charge -4, SMILES CC(C)CCCC(C)CCC(=O)SCCNC(=O)CCNC(=O)[C@H](O)C(C)(C)COP(=O)([O-])OP(=O)([O-])OC[C@H]1O[C@@H](N2C=NC3=C2N=CN=C3N)[C@H](O)[C@@H]1OP(=O)([O-])[O-]
- H2O (WATER; mnx:WATER), H2O, charge 0, SMILES [H]O[H]

The same reaction in each source database:
- Rhea 67524: 4,8-dimethylnonanoyl-CoA + H2O = S-(4,8-dimethylnonanoyl)-4'-phosphopantetheine + adenosine 3',5'-bisphosphate + 2 H(+)
